Candidate Homo sapiens genes, from OCR of the figure and alias matching: BCL2, RRN3, BRF1, RAC1, ATF1, FOS, MYC, JUN, ELK1, STAT3

Caption: Simplified schematic of the regulatory mechanism and functions of the MAPK/ERK1/2 pathway. Upon receiving extracellular excitatory input, the Ras/Raf/MEK/ERK signaling cascade is activated and relayed through a three-tiered phosphorylation wave that occurs starting on the cell membrane. Activated ERK1/2 subsequently phosphorylate a broad range of substrates in the cell membrane, cytoskeleton, cytoplasm, and nucleus to execute essential cellular functions. GPB2, guanine nucleotide-binding protein subunit beta 2; SOS, son of sevenless; MEK, mitogen-activated protein kinase kinase; Bcl2, B cell lymphoma 2; CK2, casein kinase 2; FAK, focal adhesion kinase; RAC1, Ras-related C3 botulinum toxin substrate 1; RSK, ribosomal S6 kinase; DUSPs, dual-specificity phosphatases; BRF1, butyrate response factors 1; UBF1, upstream binding factor 1; EGR, early growth response; ATF1, activating transcription factor 1; STAT3, signal transducer and activator of transcription 3.
Paper: MAPK/ERK Pathway as a Central Regulator in Vertebrate Organ Regeneration. Xiaomin Wen, et al. Int J Mol Sci. 2022 Feb;23(3):1464. PMC8835994, F2
Pathway figure: MAPK/ERK Pathway as a Central Regulator in Vertebrate Organ Regeneration
